Organism: Neisseria meningitidis serogroup A / serotype 4A (strain DSM 15465 / Z2491)

Member: Phosphate acyltransferase, gene plsX (NMA0542), UniProt Q9JW54, EC 2.3.1.274
  a fatty acyl-[ACP] + phosphate = an acyl phosphate + holo-[ACP] [RHEA:42292]
  Location: Cytoplasm
  Evidence for the pathway: by sequence model
Member: Glycerol-3-phosphate acyltransferase, gene plsY (NMA1261), UniProt Q9JUL4, EC 2.3.1.275
  an acyl phosphate + sn-glycerol 3-phosphate = a 1-acyl-sn-glycero-3-phosphate + phosphate [RHEA:34075]
  Location: Cell inner membrane; Multi-pass membrane protein
  Function: Catalyzes the transfer of an acyl group from acyl-phosphate (acyl-PO(4)) to glycerol-3-phosphate (G3P) to form lysophosphatidic acid (LPA). This enzyme utilizes acyl-phosphate as fatty acyl donor, but not acyl-CoA or acyl-ACP.
  Evidence for the pathway: by sequence model

Pathway: phospholipid metabolism (lipid metabolism) in Neisseria meningitidis serogroup A / serotype 4A (strain DSM 15465 / Z2491).
